prostaglandin I2(1-) (Homo sapiens): relations recorded in Recon X
These relations were computed from reaction records, so a cited paper may support only one of the underlying steps.

prostaglandin I2(1-) is produced from 6-oxoprostaglandin F1alpha [PMID 10534257]; prostaglandin H2(1-) [PMID 2120373, 2491846].
prostaglandin I2(1-) is used to produce 6-oxoprostaglandin F1alpha [PMID 10534257]; prostaglandin H2(1-) [PMID 2120373, 2491846].